1,2-dihexadecanoyl-sn-glycero-3-phospho-(1D-myo-inositol-3,4,5-trisphosphate) + H2O = 1,2-dihexadecanoyl-sn-glycero-3-phospho-(1D-myo-inositol-4,5-bisphosphate) + phosphate
Rhea reaction RHEA:43560

Left side:
- 1,2-dihexadecanoyl-sn-glycero-3-phospho-(1D-myo-inositol-3,4,5-trisphosphate) [1,2-dihexadecanoyl-sn-glycero-3-phospho-(1D-myo-inositol-3,4,5-trisphosphate)(7−)]: CHEBI:83420; formula C41H75O22P4, charge -7; SMILES CCCCCCCCCCCCCCCC(=O)OC[C@H](COP(=O)([O-])O[C@H]1[C@H](O)[C@@H](OP(=O)([O-])[O-])[C@H](OP(=O)([O-])[O-])[C@@H](OP(=O)([O-])[O-])[C@H]1O)OC(=O)CCCCCCCCCCCCCCC
- H2O [water]: CHEBI:15377; formula H2O, charge 0; SMILES O
Right side:
- 1,2-dihexadecanoyl-sn-glycero-3-phospho-(1D-myo-inositol-4,5-bisphosphate) [1,2-dihexadecanoyl-sn-glycero-3-phospho-(1D-myo-inositol-4,5-bisphosphate)(5−)]: CHEBI:83423; formula C41H76O19P3, charge -5; SMILES CCCCCCCCCCCCCCCC(=O)OC[C@H](COP(=O)([O-])O[C@@H]1[C@H](O)[C@H](O)[C@@H](OP(=O)([O-])[O-])[C@H](OP(=O)([O-])[O-])[C@H]1O)OC(=O)CCCCCCCCCCCCCCC
- phosphate [hydrogenphosphate]: CHEBI:43474; formula HO4P, charge -2; SMILES O=P([O-])([O-])O
Reaction SMILES (left to right): CCCCCCCCCCCCCCCC(=O)OC[C@H](COP(=O)([O-])O[C@H]1[C@H](O)[C@@H](OP(=O)([O-])[O-])[C@H](OP(=O)([O-])[O-])[C@@H](OP(=O)([O-])[O-])[C@H]1O)OC(=O)CCCCCCCCCCCCCCC.[H]O[H]>>CCCCCCCCCCCCCCCC(=O)OC[C@H](COP(=O)([O-])O[C@@H]1[C@H](O)[C@H](O)[C@@H](OP(=O)([O-])[O-])[C@H](OP(=O)([O-])[O-])[C@H]1O)OC(=O)CCCCCCCCCCCCCCC.O=P([O-])([O-])O
Status: approved, chemically balanced.
Gene Ontology function: GO:0016314 phosphatidylinositol-3,4,5-trisphosphate 3-phosphatase activity
Specific form of: a 1,2-diacyl-sn-glycero-3-phospho-(1D-myo-inositol-3,4,5-trisphosphate) + H2O = a 1,2-diacyl-sn-glycero-3-phospho-(1D-myo-inositol-4,5-bisphosphate) + phosphate (RHEA:25017)

Enzymes curated in Swiss-Prot (8 proteins, 8 organisms):
- Homo sapiens (Human): PTEN, Phosphatidylinositol 3,4,5-trisphosphate 3-phosphatase and dual-specificity protein phosphatase PTEN (P60484; physiological direction left-to-right; experimental; PMID:16824732, PMID:9593664)
- Caenorhabditis elegans: daf-18, Phosphatidylinositol 3,4,5-trisphosphate 3-phosphatase and dual-specificity protein phosphatase daf-18 (G5EE01; by similarity)
- Canis lupus familiaris (Dog) (Canis familiaris): PTEN, Phosphatidylinositol 3,4,5-trisphosphate 3-phosphatase and dual-specificity protein phosphatase PTEN (P60483; physiological direction left-to-right; by similarity)
- Dictyostelium discoideum (Social amoeba): pteN, Phosphatidylinositol 3,4,5-trisphosphate 3-phosphatase and dual-specificity protein phosphatase PTEN (Q8T9S7; physiological direction left-to-right; by similarity)
- Mus musculus (Mouse): Pten, Phosphatidylinositol 3,4,5-trisphosphate 3-phosphatase and dual-specificity protein phosphatase PTEN (O08586; physiological direction left-to-right; by similarity)
- Rattus norvegicus (Rat): Pten, Phosphatidylinositol 3,4,5-trisphosphate 3-phosphatase and dual-specificity protein phosphatase PTEN (O54857; physiological direction left-to-right; by similarity)
- Schizosaccharomyces pombe (strain 972 / ATCC 24843) (Fission yeast): ptn1, Phosphatidylinositol 3,4,5-trisphosphate 3-phosphatase ptn1 (O94526; by similarity)
- Xenopus laevis (African clawed frog): pten, Phosphatidylinositol 3,4,5-trisphosphate 3-phosphatase and dual-specificity protein phosphatase PTEN (Q9PUT6; physiological direction left-to-right; by similarity)

Literature: PMID:16824732
